MNXR178334: RXN-9272.c

Reaction: scopoletin (MNXM3357) = scoparone (MNXM81646) + a demethylated methyl acceptor (MNXM96057)
Not balanced or not checked.
Compounds:
- scopoletin (MNXM3357; chebi:17488), C10H8O4, charge 0, SMILES COC1=C(O)C=C2OC(=O)C=CC2=C1
- scoparone (MNXM81646; chebi:9055), C11H10O4, charge 0, SMILES COC1=C(OC)C=C2OC(=O)C=CC2=C1
- a demethylated methyl acceptor (MNXM96057; metacycM:Demethylated-methyl-acceptors), H4*, charge 0, SMILES [H][*]([H])([H])[H]

The same reaction in each source database:
- ModelSEED rxn28473 (RXN-9272.c): Scopoletin = Scoparone + Demethylated-methyl-acceptors
